Conceptual model of microenvironment remodeling failure and spatial immune heterogeneity at the maternal–fetal interface in recurrent pregnancy loss (RPL)
Multi-omics insights into immune tolerance at the maternal–fetal interface in recurrent pregnancy loss: mechanisms, integration challenges, and translational perspectives. Mengqiu Shao, et al. Front Immunol. 2026 Apr 29;17(NA). PMC13167537, F4

Conceptual model of microenvironment remodeling failure and spatial immune heterogeneity at the maternal–fetal interface in recurrent pregnancy loss (RPL). This schematic illustrates how focal immune heterogeneity, vascular maladaptation, and innate immune activation may interact within the decidual microenvironment. Regions with reduced regulatory T-cell (Treg) activity and increased CXCL8/interferon-γ (IFN-γ)-enriched inflammatory signaling may coexist with impaired spiral artery remodeling and reduced VEGFR2–PI3K–eNOS pathway activity. These abnormalities may promote hypoperfusion and intermittent ischemia–reperfusion stress, leading to the release of damage-associated molecular patterns (DAMPs) and subsequent activation of innate immune pathways such as Toll-like receptor 4 (TLR4) and the NLRP3 inflammasome. This figure is intended to illustrate a spatially organized pathological framework rather than a definitive linear mechanism. RPL, recurrent pregnancy loss; Treg, regulatory T cell;CXCL8, C-X-C motif chemokine ligand 8 (interleukin-8);IFN-γ, interferon gamma;VEGFR2, vascular endothelial growth factor receptor 2;PI3K, phosphoinositide 3-kinase;eNOS, endothelial nitric oxide synthase; PI, pulsatility index; DAMPs, damage-associated molecular patterns;TLR4, Toll-like receptor 4;NLRP3, NOD-like receptor family pyrin domain–containing 3;ASC, apoptosis-associated speck-like protein containing a CARD

Text mining of the figure suggests these Homo sapiens genes: CXCL8, TLR4, NLRP3
